Organism: Pseudomonas aeruginosa PAO1
Location: Cytoplasmic
General function: signal transduction
Specific function: signal transducer activity, sequence-specific DNA binding, DNA binding

Protein: hypothetical protein (PA1879)